BioModels BIOMD0000001078: Hammaren-Geissen2022_PPToP_Model12

Organism: Homo sapiens
Publication: PMID 36460637, doi:10.1038/s41467-022-35054-2
Annotated as: GO:0036211

Compartments: compartment (size 1)

Species
- Pu_old: symbol Pu; initial 0.666667; CHEBI:36080
- Pp_old: symbol Pp; initial 0.333333; CHEBI:36080
- Pu_new: initial 0; fixed; CHEBI:36080
- Pp_new: initial 0; fixed; CHEBI:36080

Reactions
1. Pu degradation: Pu_old => (nothing)
   rate = compartment * kdegu * Pu
2. PTM writing: Pu_old => Pp_old
   rate = compartment * kw * Pu
   NCIT:C17019
3. PTM erasing: Pp_old => Pu_old
   rate = compartment * ke * Pp
   GO:1903321
4. Pp degradation: Pp_old => (nothing)
   rate = compartment * kdegp * Pp

Rules and equations
- Pu_total = ModelValue_6 * (ModelValue_1 + ModelValue_2) / (ModelValue_1 * ModelValue_0 + ModelValue_0 * ModelValue_2 + ModelValue_1 * ModelValue_3)
- Pu_new = ModelValue_4 - Pu
- Pp_total = ModelValue_6 * ModelValue_3 / (ModelValue_1 * ModelValue_0 + ModelValue_0 * ModelValue_2 + ModelValue_1 * ModelValue_3)
- Pp_new = ModelValue_5 - Pp
- Pu_observable = Pu / ModelValue_4
- Pp_observable = Pp / ModelValue_5
- EntProt_observable = (Pp + Pu) / (ModelValue_5 + ModelValue_4)
- Pu_old_clearance = ln(Pu_observable)
- Pp_old_clearance = ln(Pp_observable)
- P_old_clearance = ln(EntProt_observable)

Parameters
kdegu = 0.0625; kdegp = 0.0625; ke = 0.0625; kw = 0.0625; ksyn = 0.0625; ModelValue_5 (Initial for Pp_old+new) = 0.333333; ModelValue_4 (Initial for Pu_old+new) = 0.666667; ModelValue_1 (Initial for kdegp) = 0.0625; ModelValue_0 (Initial for kdegu) = 0.0625; ModelValue_2 (Initial for ke) = 0.0625; ModelValue_6 (Initial for ksyn) = 0.0625; ModelValue_3 (Initial for kw) = 0.0625

Initial assignments
- Pu = Pu_total
- Pp = Pp_total
- ModelValue_5 = Pp_total
- ModelValue_4 = Pu_total
- ModelValue_1 = kdegp
- ModelValue_0 = kdegu
- ModelValue_2 = ke
- ModelValue_6 = ksyn
- ModelValue_3 = kw